C1b-C1y:N1a+*+*-*+C1y+N1y:C1b-C1x; N1a-N1y:*+*-C1y+C5x:C1b-C1x
KEGG reaction class RC02407 (atom-type changes at the reaction centre, the different atoms and the matched atoms)

## Substrate-product pairs
- Cadaverine / 17-Oxosparteine

## Reactions
- 3 Cadaverine + 4 Pyruvate <=> 17-Oxosparteine + 4 L-Alanine + 3 H2O (R09048)

## Pathways
- Tropane, piperidine and pyridine alkaloid biosynthesis (rn00960)
